Prostanoid biosynthetic process 1 (Mouse)
Organism: Mus musculus
Type: Gene Ontology causal activity model
Gene products: Ptgs1, Tbxas1

Activities:
1. oxidoreductase activity, acting on paired donors, with incorporation or reduction of molecular oxygen, enabled by Ptgs1 [direct assay: PMID 8914934]
   dioxygen + arachidonate => prostaglandin G2

2. peroxidase activity, enabled by Ptgs1 [direct assay: PMID 8914934]
   hydron + prostaglandin G2 => water + prostaglandin H2

3. thromboxane-A synthase activity, enabled by Tbxas1 [mutant phenotype: PMID 24009185]
   prostaglandin H2 + prostaglandin H2 => thromboxane A2(1-)
   occurs in: endoplasmic reticulum lumen [PMID 7688225]
   part of: prostanoid biosynthetic process (primary output thromboxane A2(1-)) [PMID 24009185]
Other statements:
- prostaglandin-endoperoxide synthase activity (made of oxidoreductase activity, acting on paired donors, with incorporation or reduction of molecular oxygen, peroxidase activity; part of prostanoid biosynthetic process (primary output thromboxane A2(1-)); occurs in endoplasmic reticulum lumen) [direct assay, mutant phenotype, sequence orthology: PMID 14718360, PMID 24009185, PMID 25030064, PMID 8521478, PMID 8914934]